EXT1 mutation
KEGG variant 2131v1, Homo sapiens
Type: Loss of function
Gene: EXT1  exostosin glycosyltransferase 1

Variations:
mutations; OmimVar: 608177

Networks:
Glycosaminoglycan biosynthesis (nt06029)

Diseases:
Multiple exostoses (H00122)

References:
Hecht JT et al. Hereditary multiple exostoses (EXT): mutational studies of familial EXT1 cases and EXT-associated malignancies. Am J Hum Genet 60:80-6 (1997) PMID:8981950
